Organism: Homo sapiens
Category: Drug Action

Compounds and other labels in the diagram
Methdilazine

Pathway: Methdilazine Drug Metabolism Action Pathway (PW145003)